probable acyl-CoA thiolase (PA3589)

Organism: Pseudomonas aeruginosa PAO1
Location: Cytoplasmic
General function: metabolic process
Specific function: catalytic activity, transferase activity, transferring acyl groups other than amino-acyl groups

Reactions:
a 2,3,4-saturated fatty acyl CoA + acetyl-CoA <= a 3-oxoacyl-CoA + coenzyme A
octanoyl-CoA + acetyl-CoA <= 3-oxodecanoyl-CoA + coenzyme A

Gene Ontology:
Function: catalytic activity; transferase activity, transferring acyl groups other than amino-acyl groups
Process: metabolic process